Hpn
Organism: Mus musculus
Protein name: Serine protease hepsin

Ligands in cell-cell communication lists:
Met (Hepatocyte growth factor receptor): listed by Yuzwa 2016